Organism: Listeria monocytogenes EGD-e
Source: CollecTF

Repressed targets (7):
- flaA (lmo0690), flagellin: site ATTTTTTAAAAAAAT at NC_003210.1:724815-724829, DNAse footprinting, EMSA, Western blot (quantitative) expression analysis, X-ray crystallography, PMID 19446532; site TTTTTAATAAAAA at NC_003210.1:724795-724807, Consensus search, DNA-array expression analysis, DNAse footprinting, EMSA, Motif-discovery, Site directed mutagenesis, PMID 16617375; site TTTTTTAAAAAAA at NC_003210.1:724816-724828, Consensus search, DNA-array expression analysis, DNAse footprinting, EMSA, Motif-discovery, Site directed mutagenesis, PMID 16617375; site TTTTATTTTAAAA at NC_003210.1:724701-724713, Consensus search, DNA-array expression analysis, DNAse footprinting, EMSA, Motif-discovery, PMID 16617375; site TATAAAAACATAA at NC_003210.1:724722-724734, Consensus search, DNA-array expression analysis, DNAse footprinting, EMSA, Motif-discovery, PMID 16617375; site TTTTTATAAATAA at NC_003210.1:724764-724776, Consensus search, DNA-array expression analysis, DNAse footprinting, EMSA, Motif-discovery, PMID 16617375
- cheY (lmo0691), chemotaxis response regulator CheY: site TTTTATTATAAAA at NC_003210.1:725910-725922, Consensus search, DNA-array expression analysis, EMSA, Motif-discovery, PMID 16617375; site TTTTTTAAGAAAA at NC_003210.1:725931-725943, Consensus search, DNA-array expression analysis, EMSA, Motif-discovery, PMID 16617375
- lmo0723, metyl-accepting chemotaxis protein: site TTTTTTATTAAAA at NC_003210.1:753393-753405, Consensus search, DNA-array expression analysis, EMSA, Motif-discovery, PMID 16617375; site TTTTACAATAAAA at NC_003210.1:753413-753425, Consensus search, DNA-array expression analysis, EMSA, Motif-discovery, PMID 16617375
- lmo0703: site TTTTATTTTAAAA at NC_003210.1:737152-737164, Consensus search, DNA-array expression analysis, EMSA, Motif-discovery, PMID 16617375; site TTTTTTGAAAAAA at NC_003210.1:737171-737183, Consensus search, DNA-array expression analysis, EMSA, Motif-discovery, PMID 16617375; site ATTAAATAGAAAA at NC_003210.1:737213-737225, Consensus search, DNA-array expression analysis, EMSA, Motif-discovery, PMID 16617375
- lmo0675: site TTTTTACACACAA at NC_003210.1:710954-710966, Consensus search, DNA-array expression analysis, EMSA, Motif-discovery, PMID 16617375; site TTTTTTAAAAAAA at NC_003210.1:710972-710984, Consensus search, DNA-array expression analysis, EMSA, Motif-discovery, PMID 16617375; site ATTTGGTGTAAAA at NC_003210.1:711002-711014, Consensus search, DNA-array expression analysis, EMSA, Motif-discovery, PMID 16617375
- lmo1699, chemotaxis protein: site TTTTATTAAAAAA at NC_003210.1:1763841-1763853, Consensus search, DNA-array expression analysis, EMSA, Motif-discovery, PMID 16617375; site TTTTTCTAAAAAA at NC_003210.1:1763914-1763926, Consensus search, DNA-array expression analysis, EMSA, Motif-discovery, PMID 16617375
- lmo1266: site TTTTTGCTACAAA at NC_003210.1:1289100-1289112, Consensus search, DNA-array expression analysis, Motif-discovery, PMID 16617375; site TTTTTAACAATAA at NC_003210.1:1289121-1289133, Consensus search, DNA-array expression analysis, Motif-discovery, PMID 16617375

Regulon: MogR regulon
Regulator gene: P0DJO8, lmo0674
